Reaction: chenodeoxycholoyl-CoA + glycine = H(+) + CoA + glycochenodeoxycholate
Mass and charge balanced.

The same reaction in each source database:
- BiGG: Coenzyme A + Chenodeoxyglycocholate = Chenodeoxyglycocholoyl-CoA + Glycine
- BiGG: Coenzyme A + Chenodeoxyglycocholate = Chenodeoxycholoyl coenzyme a + Glycine
- BiGG: Coenzyme A + Chenodeoxyglycocholate = Glycine + Chenodeoxycholoyl coenzyme a
- KEGG: Chenodeoxycholoyl-CoA + Glycine <=> Glycochenodeoxycholate + CoA
- MetaCyc: chenodeoxycholoyl-CoA + glycine => H+ + glycochenodeoxycholate + coenzyme A
- Rhea: chenodeoxycholoyl-CoA + glycine = glycochenodeoxycholate + CoA + H(+)
- SABIO-RK: Glycine + Chenodeoxycholoyl-CoA = Coenzyme A + Glycochenodeoxycholate
- ModelSEED: Glycine + Chenodeoxycholoyl-CoA = CoA + H+ + Glycochenodeoxycholate
- ModelSEED: Glycine + Chenodeoxycholoyl-CoA = CoA + H+ + Chenodeoxyglycocholate

Names: Bile acid Coenzyme A: amino acid N-acyltransferase; Glycine N-choloyltransferase; 3alpha,7alpha-dihydroxy-5beta-cholanoyl-CoA:glycine N-choloyltransferase; chenodeoxycholoyl-CoA:glycine N-chenodeoxycholoyltransferase; 3alpha,7alpha-dihydroxy-5beta-cholanoyl-CoA:glycineN-choloyltransferase; R08744; RXN-9851.x; bile acid-CoA:amino acid N-acyltransferase
EC numbers: 2.3.1.65 (bile acid-CoA:amino acid N-acyltransferase)
Source identifiers: BiGG BAAT3x, BiGG BAAT4x_cho, BiGG r0797, KEGG R08744, MetaCyc RXN-9851, Rhea 49788, SABIO-RK 10196, ModelSEED rxn14193, ModelSEED rxn25891
MetaNetX MNXR153081
